2-oleoylglycerol
Mus musculus, Comparative Toxicogenomics Database, MeSH C505247

Interactions in context:
- FABP1 protein affects the abundance of 2-oleoylglycerol (PMID 29414765)

Effects on cell and tissue processes:
- [3-(2-hydroxy-4-(1,1-dimethylheptyl)phenyl)-4-(3-hydroxypropyl)cyclohexanol affects acylglycerol metabolic process] which results in decreased abundance of 2-oleoylglycerol, in Hippocampus (PMID 30542263)
- [3-(2-hydroxy-4-(1,1-dimethylheptyl)phenyl)-4-(3-hydroxypropyl)cyclohexanol affects acylglycerol metabolic process] which results in decreased abundance of 2-oleoylglycerol, in Cerebellum (PMID 30542263)
- [3-(2-hydroxy-4-(1,1-dimethylheptyl)phenyl)-4-(3-hydroxypropyl)cyclohexanol affects acylglycerol metabolic process] which results in decreased abundance of 2-oleoylglycerol, in Thalamus (PMID 30542263)
- [3-(2-hydroxy-4-(1,1-dimethylheptyl)phenyl)-4-(3-hydroxypropyl)cyclohexanol affects acylglycerol metabolic process] which results in decreased abundance of 2-oleoylglycerol, in Cerebral Cortex (PMID 30542263)
- [3-(2-hydroxy-4-(1,1-dimethylheptyl)phenyl)-4-(3-hydroxypropyl)cyclohexanol affects acylglycerol metabolic process] which results in decreased abundance of 2-oleoylglycerol, in Hypothalamus (PMID 30542263)
- [3-(2-hydroxy-4-(1,1-dimethylheptyl)phenyl)-4-(3-hydroxypropyl)cyclohexanol affects acylglycerol metabolic process] which results in decreased abundance of 2-oleoylglycerol, in Mesencephalon (PMID 30542263)
- [3-(2-hydroxy-4-(1,1-dimethylheptyl)phenyl)-4-(3-hydroxypropyl)cyclohexanol affects acylglycerol metabolic process] which results in decreased abundance of 2-oleoylglycerol, in Brain Stem (PMID 30542263)
- [3-(2-hydroxy-4-(1,1-dimethylheptyl)phenyl)-4-(3-hydroxypropyl)cyclohexanol affects ethanolamine metabolic process] which results in decreased abundance of 2-oleoylglycerol, in Cerebellum (PMID 30542263)
- [Cannabidiol affects glycerol metabolic process] which results in increased abundance of 2-oleoylglycerol, in Eye (PMID 30550613)
- [[Cannabidiol affects lipid metabolic process] which affects glycerol metabolic process] which results in increased abundance of 2-oleoylglycerol, in Eye (PMID 30550613)
- [Cannabidiol affects lipid metabolic process] which results in increased abundance of 2-oleoylglycerol, in Eye (PMID 30550613)
- [CNR2 protein affects lipid metabolic process] which affects the abundance of 2-oleoylglycerol analog, in Eye (PMID 30232034)
- [Dronabinol affects lipid metabolic process] which results in decreased abundance of 2-oleoylglycerol, in Cerebellum (PMID 29408467)
- [Dronabinol affects lipid metabolic process] which results in decreased abundance of 2-oleoylglycerol, in Thalamus (PMID 29408467)
- [Dronabinol affects lipid metabolic process] which results in decreased abundance of 2-oleoylglycerol, in Hypothalamus (PMID 29408467)
- [Dronabinol affects lipid metabolic process] which results in decreased abundance of 2-oleoylglycerol, in Mesencephalon (PMID 29408467)
- [Dronabinol affects lipid metabolic process] which results in decreased abundance of 2-oleoylglycerol, in Brain Stem (PMID 29408467)
- [[HU 308 co-treated with lipopolysaccharide, E. coli O26-B6] affects lipid metabolic process] which results in increased abundance of 2-oleoylglycerol analog, in Eye (PMID 30232034)
